ModelSEED biochemistry: compounds

D-5-Monosubstituted-Hydantoins (cpd26804): formula C3H3N2O2R, charge 0; SMILES *c1[nH]c(=O)[nH]c1O; MetaCyc D-5-Monosubstituted-Hydantoins; reaction: D-5-Monosubstituted-Hydantoins <=> L-5-Monosubstituted-Hydantoins (rxn25836)
D-APIOSE (cpd26806): formula C5H10O5, charge 0, mass 150.0; SMILES O=C[C@H](O)C(O)(CO)CO; InChIKey AVGPOAXYRRIZMM-BYPYZUCNSA-N; synonyms 3-C-(hydroxymethyl)-D-glycero-tetrose; MetaCyc D-APIOSE; reaction: NAD + D-Apiitol <=> NADH + H+ + D-APIOSE (rxn19171)
D-Fucoses (cpd26811): formula C6H12O5, charge 0, mass 164.0; SMILES C[C@@H](O)[C@H](O)[C@H](O)[C@@H](O)C=O; InChIKey PNNNRSAQSRJVSB-DPYQTVNSSA-N; synonyms 6-deoxy-D-galactose; MetaCyc D-Fucoses; reaction: H2O + digiproside <=> Cerberigenin + D-Fucoses (rxn25867)
D-GALACTOSYL-D-GALACTOSYL-D-GLUCOSYL-N-A (cpd26812): formula C37H66NO18R, charge 0; SMILES *C(=O)NC(CO[C@@H]1O[C@H](CO)[C@@H](O[C@@H]2O[C@H](CO)[C@H](O[C@@H]3O[C@H](CO)[C@H](O)[C@H](O)[C@H]3O)[C@H](O)[C@H]2O)[C@H](O)[C@H]1O)C(O)/C=C/CCCCCCCCCCCCC; MetaCyc D-GALACTOSYL-D-GALACTOSYL-D-GLUCOSYL-N-A; reaction: H2O + D-GALACTOSYL-D-GALACTOSYL-D-GLUCOSYL-N-A <=> beta D-Galactose + Lactosyl-Ceramides (rxn17965)
D-galactosylamine (cpd26813): formula C6H14NO5, charge 1, mass 179.0; SMILES [NH3+]C1OC(CO)C(O)C(O)C1O; InChIKey WCWOEQFAYSXBRK-UHFFFAOYSA-O; MetaCyc D-GALACTOSYLAMINE
D-hamamelose 2'-phosphate (cpd26822): formula C6H11O9P, charge -2, mass 260.0; SMILES O=P([O-])([O-])O[C@@]1(CO)C(O)OC[C@@H](O)[C@H]1O; InChIKey KJBDAGKSWBPSGR-DUVQVXGLSA-L; synonyms [2,4,5-trihydroxy-3-(hydroxymethyl)tetrahydropyran-3-yl] oxyphosphonic acid; MetaCyc D-HAMAMELOSE-2-PHOSPHATE; reaction: ATP + D-Hamamelose <=> ADP + H+ + D-hamamelose 2'-phosphate (rxn19883)
D-Hexose-Phosphate (cpd26823): synonyms a D-hexose-phosphate; MetaCyc D-Hexose-Phosphate; reaction: Acyl-Phosphates + D-Hexoses <=> Carboxylates + D-Hexose-Phosphate (rxn17674)
D-Ribosyl-Base (cpd26828): formula C5H9O4R, charge 0; SMILES *[C@@H]1O[C@H](CO)[C@@H](O)[C@H]1O; MetaCyc D-Ribosyl-Base
N-acetylmuramoyl-L-alanyl-D-glutamyl-N-(beta-D-asparatyl)-L-lysyl-D-alanyl-D-alanine-diphosphoundecaprenyl-N-acetylglucosamine (cpd26832): formula C98H157N9O29P2, charge -4, mass 1989.0; SMILES CC(=O)N[C@H]1[C@H](O[C@H]2[C@H](O[C@H](C)C(=O)N[C@@H](C)C(=O)N[C@H](CCC(=O)N[C@@H](CCCCNC(=O)C[C@@H]([NH3+])C(=O)[O-])C(=O)N[C@H](C)C(=O)N[C@H](C)C(=O)[O-])C(=O)[O-])[C@@H](NC(C)=O)[C@@H](OP(=O)([O-])OP(=O)([O-])OC/C=C(/C)CC/C=C(/C)CC/C=C(/C)CC/C=C(/C)CC/C=C(/C)CC/C=C(/C)CC/C=C(/C)CC/C=C(/C)CC/C=C(\C)CC/C=C(\C)CCC=C(C)C)O[C@@H]2CO)O[C@H](CO)[C@@H](O)[C@@H]1O; InChIKey WBQCFVAZNPQBQH-VYTUDSLFSA-J; synonyms Und-PP-[beta-D-GlcNAc-(1->4)]-MurNAc-L-Ala-gamma-D-Glu-(6-N-beta-D-Asp)-L-Lys-D-Ala-D-Ala; [beta-GlcNAc-(1-4)-Mur2Ac(oyl-L-Ala-gamma-D-Glu-6-N-(beta-D-Asp)-L-Lys-D-Ala-D-Ala)]n; ditrans,octacis-undecaprenyldiphospho-N-acetyl-(N-acetylglucosaminyl)muramoyl-L-alanyl-gamma-D-glutamyl-N-(beta-D-asparatyl)-L-lysyl-D-alanyl-D-alanine; MetaCyc D-aspartate-peptidoglycan; reaction: ATP + D-Aspartate + GlcNAc-(1->4)-MurNAc(oyl-L-Ala-gamma-D-Glu-L-Lys-D-Ala-D-Ala)-diphosphoundecaprenol <=> ADP + Phosphate + H+ + N-acetylmuramoyl-L-alanyl-D-glutamyl-N-(beta-D-asparatyl)-L-lysyl-D-alanyl-D-alanine-diphosphoundecaprenyl-N-acetylglucosamine (rxn19002)
D-fructofuranosyl-2-1-D-glucopyranosides (cpd26833): formula C35H60O31, charge 0; SMILES OC[C@H]1O[C@@](CO[C@]2(CO[C@]3(CO[C@]4(CO)O[C@H](CO)[C@@H](O)[C@@H]4O)O[C@H](CO)[C@@H](O)[C@@H]3O)O[C@H](CO)[C@@H](O)[C@@H]2O)(O[C@@]2(OC[C@H]3O[C@H](O)[C@H](O)[C@@H](O)[C@@H]3O)O[C@H](CO)[C@@H](O)[C@@H]2O)[C@@H](O)[C@@H]1O; InChIKey WTZJVJJIHRMWDZ-SDAKHYNGSA-N; MetaCyc D-fructofuranosyl-2-1-D-glucopyranosides; reaction: D-fructofuranosyl-2-1-D-glucopyranosides <=> D-fructofuranosyl-26-D-glucopyranosides (rxn17588)
D-glucose-6-phosphate (cpd26836): formula C6H11O9P, charge -2, mass 260.0; SMILES O=P([O-])([O-])OC[C@H]1OC(O)[C@H](O)[C@@H](O)[C@@H]1O; InChIKey NBSCHQHZLSJFNQ-GASJEMHNSA-L; synonyms 6-O-phosphonato-D-glucopyranose; D-Glucose 6-phosphate; D-Glucose6-phosphate; D-glucopyranose 6-phosphate; D-glucopyranose 6-phosphate dianion; D-glucopyranose-6-P; D-glucopyranose-6-phosphate; D-glucose 6-phosphate; KEGG C00092; MetaCyc D-glucopyranose-6-phosphate, D-glucose-6-phosphate, Glucose-6-phosphate; ChEBI 61548; BiGG g6p; obsolete
d1-piperidine-2,6-dicarboxylate (cpd26838): formula C7H10NO4, charge -1, mass 173.0; SMILES O=C([O-])C1CCCC(C(=O)[O-])[NH2+]1; InChIKey SOOPBZRXJMNXTF-UHFFFAOYSA-M; synonyms d1-piperidine-dicarboxylate; dl-piperidine-2,6-dicarboxylate; MetaCyc D1-PIPERIDINE-DICARBOXYLATE
2,6-Diaminopyridine (cpd26840): formula C5H8N3, charge 1, mass 109.0; SMILES Nc1cccc(N)[nH+]1; InChIKey VHNQIURBCCNWDN-UHFFFAOYSA-O; synonyms 2,6-pyridinediamine; Dap; pyridine, 2,6-diamino-; pyridine-2,6-diyldiamine; MetaCyc DAP
all-trans decaprenyl phosphate (cpd26842): formula C50H81O4P, charge -2, mass 778.0; SMILES CC(C)=CCC/C(C)=C/CC/C(C)=C/CC/C(C)=C/CC/C(C)=C/CC/C(C)=C/CC/C(C)=C/CC/C(C)=C/CC/C(C)=C/CC/C(C)=C/COP(=O)([O-])[O-]; InChIKey XBEJBEIXLWRYBT-CMVHWAPMSA-L; MetaCyc DECAPRENOL-PHOSPHATE; reaction: all-trans decaprenyl phosphate => beta-D-Mannosylphosphodecaprenol (rxn17557)
decoyinine (cpd26843): formula C11H13N5O4, charge 0, mass 279.0; SMILES C=C1O[C@@](CO)(n2cnc3c(N)ncnc32)[C@H](O)[C@@H]1O; InChIKey UZSSGAOAYPICBZ-SOCHQFKDSA-N; synonyms angustmycin A; MetaCyc DECOYININE
1-pyrroline 2-carboxylate (cpd26844): formula C5H6NO2, charge -1, mass 113.0; SMILES O=C([O-])C1=NCCC1; InChIKey RHTAIKJZSXNELN-UHFFFAOYSA-M; synonyms 1-Pyrroline-2-carboxylate; 1-Pyrroline-2-carboxylic acid; 1-pyrroline-2-carboxylate; 1-pyrroline-2-carboxylic acid; 3,4-dihydro-2H-pyrrolium-5-carboxylate; 4,5-dihydro-3H-pyrrole-2-carboxylate; delta-(1)-pyrroline 2-carboxylate; delta1-Pyrroline 2-carboxylate; KEGG C03564; MetaCyc 1-PYROLINE-2-CARBOXYLATE, DELTA1-PYRROLINE_2-CARBOXYLATE; ChEBI 39785; BiGG 1p2cbxl; obsolete
deoxymorpholinofructose (cpd26847): formula C10H19NO6, charge 0; SMILES OC[C@H]1O[C@@](O)(CN2CCOCC2)[C@@H](O)[C@@H]1O; InChIKey WEFIJUJCAJBJLB-IMSYWVGJSA-N; synonyms 1-deoxy-1-morpholino-D-fructose; MetaCyc DEOXYMORPHOLINOFRUCTOSE
(deoxynucleotides)(m) (cpd26848): formula C10H14O14P3R4, charge -3; SMILES *OP(=O)([O-])OC[C@H]1O[C@@H](*)C[C@@H]1OP(=O)([O-])OC[C@H]1O[C@@H](*)C[C@@H]1OP(=O)([O-])O*; MetaCyc DEOXYNUCLEOTIDESM; reaction: ATP + (deoxynucleotides)(m) <=> PPi + AMP (rxn19634)
DI-N-ACETYL-BETA-D-GLUCOSAMINYL (cpd26853): formula C42H70N3O31R, charge 0; SMILES *O[C@@H]1O[C@H](CO)[C@@H](O[C@@H]2O[C@H](CO[C@H]3O[C@H](CO)[C@@H](O)[C@H](O)[C@@H]3O[C@@H]3O[C@H](CO)[C@@H](O)[C@H](O)[C@H]3NC(C)=O)[C@@H](O)[C@H](O[C@H]3O[C@H](CO)[C@@H](O)[C@H](O)[C@@H]3O[C@@H]3O[C@H](CO)[C@@H](O)[C@H](O)[C@H]3NC(C)=O)[C@@H]2O)[C@H](O)[C@H]1NC(C)=O; synonyms N-acetyl-beta-D-glucosaminyl-1,2-alpha-D-mannosyl-1,3-(N-acetyl-beta-D-glucosaminyl-1,2-alpha-D-mannosyl-1,6)-beta-D-mannosyl-1,4-N-acetyl-beta-D-glucosaminyl-R; MetaCyc DI-N-ACETYL-BETA-D-GLUCOSAMINYL; reaction: UDP-N-acetylglucosamine + DI-N-ACETYL-BETA-D-GLUCOSAMINYL <=> UDP + H+ + TRI-N-ACETYL-BETA-D-GLUCOSAMINYL (rxn24491)
DIACYLGLYCEROL (cpd26855): formula C5H6O5R2, charge 0; SMILES *C(=O)OCC(CO)OC(*)=O; synonyms 1,2-Diacylglycerol (E.coli); 1,2-diacylglycerol; 1-2-Diglycerides; D-1,2-Diacylglycerol; DAG; Diglyceride; a 1,2-diacyl-sn-glycerol; a 1,2-diglyceride; KEGG C00165; MetaCyc 1-2-Diglycerides, DIACYLGLYCEROL; BiGG 12dgr_EC; obsolete
DICARBOXYLIC-ACID-MONOAMIDES (cpd26857): synonyms monoamide of a dicarboxylic acid; MetaCyc DICARBOXYLIC-ACID-MONOAMIDES; reaction: H2O + DICARBOXYLIC-ACID-MONOAMIDES <=> NH3 + dicarboxylate (rxn20492)
diformylkynurenine (cpd26859): formula C12H11N2O5, charge -1, mass 264.0; SMILES O=CNc1ccccc1C(=O)CC(NC=O)C(=O)[O-]; InChIKey HJGVXHZDLBNDRF-UHFFFAOYSA-M; MetaCyc DIFORMYLKYNURENINE
dihydrothymidine (cpd26865): formula C10H16N2O5, charge 0, mass 244.0; SMILES CC1CN([C@H]2C[C@H](O)[C@@H](CO)O2)C(=O)NC1=O; InChIKey FEYHMSUYKIMUAL-UNYLCCJPSA-N; MetaCyc DIHYDROTHYMIDINE
dimethylsuberimidate (cpd26867): formula C10H21N2O2, charge 1, mass 200.0; SMILES COC(=N)CCCCCCC(=[NH2+])OC; InChIKey FRTGEIHSCHXMTI-UHFFFAOYSA-O; MetaCyc DIMETHYLSUBERIMIDATE
1,1'-oxybispropane (cpd26875): formula C6H14O, charge 0, mass 102.0; SMILES CCCOCCC; InChIKey POLCUAVZOMRGSN-UHFFFAOYSA-N; synonyms 1-propoxypropane; 4-oxaheptane; Di-n-propyl ether; di-N-propylether; dipropyl ether; dipropyl oxide; dipropylether; ether, di-n-propyl-; MetaCyc DIPROPYLETHER
3-{2-[4-(2-carboxy-ethyl)-3-carboxymethyl-5H-pyrrol-2-ylmethyl]-4-carboxymethyl-5-methyl-2H-pyrrol-3-yl}-propionate (cpd26876): formula C20H20N2O8R, charge -3, mass 420.0; SMILES *CC1=NC(CC2=[NH+]CC(CCC(=O)[O-])=C2CC(=O)[O-])C(CCC(=O)[O-])=C1CC(=O)[O-]; synonyms 3,8-bis(2-carboxyethyl)-2,7-bis(carboxymethyl)-1-methyldipyrromethane; 3,8-bis(carboxylatomethyl)-9-methyl-5,10-dihydrodipyrrin-2,7-dipropionate; 3,8-bis(carboxylatomethyl)-9-methyldipyrromethane-2,7-dipropionate; dipyrromethane; dipyrromethane cofactor; MetaCyc DIPYRROMETHANE
5'-dithio-bis(2-nitrobenzoic acid) (cpd26877): formula C14H6N2O8S2, charge -2, mass 396.0; SMILES O=C([O-])c1cc(SSc2ccc([N+](=O)[O-])c(C(=O)[O-])c2)ccc1[N+](=O)[O-]; InChIKey KIUMMUBSPKGMOY-UHFFFAOYSA-L; synonyms 5,5'-dithio-bis(2-nitrobenzoic acid); 5,5'-dithio-bis-2-nitrobenzoate; 5-(3-carboxy-4-nitro-phenyl)disulfanyl-2-nitro-benzoic acid; DTNB; dithionitrobenzoate; dithionitrobenzoic acid; MetaCyc DITHIO-NITROBENZOATE
diumycin (cpd26878): formula C25H40, charge 0; SMILES C=C/C(C)=C/C/C=C/C(C)(C)CCC(=C)C[C@@H]1C(=C)CCCC1(C)C; InChIKey NEIYBSSICHQONO-ADYFEUPASA-N; synonyms a diumycin; MetaCyc DIUMYCIN
D,L-5-fluorotryptophan (cpd26879): formula C11H11FN2O2, charge 0, mass 222.0; SMILES [NH3+]C(Cc1c[nH]c2ccc(F)cc12)C(=O)[O-]; InChIKey INPQIVHQSQUEAJ-UHFFFAOYSA-N; MetaCyc DL-5-FLUOROTRYPTOPHAN
DL-5-methylhydantoin (cpd26880): formula C4H6N2O2, charge 0, mass 114.0; SMILES Cc1[nH]c(=O)[nH]c1O; InChIKey VBPFHJBRXZWCDM-UHFFFAOYSA-N; MetaCyc DL-5-METHYLHYDANTOIN
D,L-6-fluorotryptophan (cpd26881): formula C11H11FN2O2, charge 0, mass 222.0; SMILES [NH3+]C(Cc1c[nH]c2cc(F)ccc12)C(=O)[O-]; InChIKey YMEXGEAJNZRQEH-UHFFFAOYSA-N; MetaCyc DL-6-FLUOROTRYPTOPHAN
D,L-6-methyltryptophan (cpd26882): formula C12H14N2O2, charge 0, mass 218.0; SMILES Cc1ccc2c(CC([NH3+])C(=O)[O-])c[nH]c2c1; InChIKey GDMRVYIFGPMUCG-UHFFFAOYSA-N; MetaCyc DL-6-METHYLTRYPTOPHAN
DNA-46-Diamino-5-Formamidopyrimidine (cpd26884): formula C10H13N5O10P2R2, charge -2; SMILES *OP(=O)([O-])OC[C@H]1O[C@@H](Nc2ncnc(N)c2NC=O)C[C@@H]1OP(=O)([O-])O*; synonyms FapyA in DNA; a 4,6-diamino-5-formamidopyrimidine in DNA; a DNA-4,6-diamino-5-formamidopyrimidine; MetaCyc DNA-46-Diamino-5-Formamidopyrimidine; reaction: DNA-46-Diamino-5-Formamidopyrimidine <=> H2O + DNA-Adenines (rxn20635)
DNA-6-O-Methyl-Guanines (cpd26886): formula C11H13N5O10P2R2, charge -2; SMILES *OP(=O)([O-])OC[C@H]1O[C@@H](n2cnc3c(OC)nc(N)nc32)C[C@@H]1OP(=O)([O-])O*; synonyms DNA (CONTAINING 6-O-METHYLGUANINE); DNA 6-O-methylguanine; a DNA 6-O-methylguanine; a DNA containing 6-O-methylguanine; an O6-methylguanine in DNA; MetaCyc DNA-6-O-Methyl-Guanines; reaction: DNA-6-O-Methyl-Guanines + PROT-CYS <=> DNA-Guanines + Protein-S-methyl-L-cysteine (rxn17426)
DNA-Cyclobuta-Dipyrimidines (cpd26891): formula C20H26N4O9R4, charge 0; SMILES *OC[C@H]1O[C@H](N2CNC(=O)C3(C)C2C2(C)C(=O)NC(=O)N([C@@H]4C[C@H](O*)[C@@H](CO*)O4)C32)C[C@@H]1O*; MetaCyc DNA-Cyclobuta-Dipyrimidines; reaction: DNA-Cyclobuta-Dipyrimidines <=> DNA-Adjacent-Pyrimidines (rxn19460)
DNA-Segment-in-Reverse-Orientations (cpd26899): synonyms a DNA segment in reverse orientation; MetaCyc DNA-Segment-in-Reverse-Orientations; reaction: DNA-Segment-Placeholder <=> DNA-Segment-in-Reverse-Orientations (rxn26098)
DNA-With-Cyclobutane-Pyrimidine-Dimers (cpd26900): synonyms a DNA with cyclobutane pyrimidine dimer; MetaCyc DNA-With-Cyclobutane-Pyrimidine-Dimers; reaction: H2O + DNA-With-Cyclobutane-Pyrimidine-Dimers <=> 5-Phospho-terminated-DNAs (rxn17824)